LINC01511 (Homo sapiens): relations recorded in Comparative Toxicogenomics Database

LINC01511 is affected by Aflatoxin B2 alpha [PMID 30157460].